An enzyme

## Reaction
ATP + (25S)-3-oxocholest-4-en-26-oate + CoA = AMP + diphosphate + (25S)-3-oxocholest-4-en-26-oyl-CoA

## Reactions in KEGG
(25R)-3-Oxocholest-4-en-26-oate + ATP + CoA <=> (25R)-3-Oxocholest-4-en-26-oyl-CoA + AMP + Diphosphate (R13461)
ATP + Delta4-Dafachronic acid + CoA <=> AMP + Diphosphate + (25S)-3-Oxocholest-4-en-26-oyl-CoA (R10770)

## Substrates
ATP; (25S)-3-oxocholest-4-en-26-oate; CoA

## Products
AMP; diphosphate; (25S)-3-oxocholest-4-en-26-oyl-CoA

## Pathways
Steroid degradation (map00984)
Microbial metabolism in diverse environments (map01120)

This enzyme is 3-oxocholest-4-en-26-oate---CoA ligase.
EC 6.2.1.42
Class: Ligases > Forming carbon-sulfur bonds > Acid-thiol ligases
Systematic name: (25S)-3-oxocholest-4-en-26-oate:CoA ligase (AMP-forming)
Also called: fadD19 (gene name)

## Comment
The enzyme, characterized from actinobacterium Mycobacterium tuberculosis, catalyses a step in the degradation of cholesterol. It is responsible for the activation of the C8 side chain. 3beta-hydroxycholest-5-en-26-oate can also be used as substrate.

## Orthologs
3-oxocholest-4-en-26-oate---CoA ligase (fadD19, K18688)

## History
EC 6.2.1.42 created 2014

## References
Wilbrink MH et al. FadD19 of Rhodococcus rhodochrous DSM43269, a steroid-coenzyme A ligase essential for degradation of C-24 branched sterol side chains. Appl Environ Microbiol 77:4455-64 (2011) PMID:21602385
Casabon I et al. Actinobacterial acyl coenzyme A synthetases involved in steroid side-chain catabolism. J Bacteriol 196:579-87 (2014) PMID:24244004
